Carnitine
KEGG compound C00487
Also called: gamma-Trimethyl-hydroxybutyrobetaine; 3-Hydroxy-4-trimethylammoniobutanoate

[Properties]
- Formula: C7H16NO3
- Exact mass: 162.1130
- Mol weight: 162.21

[Reactions]
- Carnitine + NAD+ <=> 3-Dehydrocarnitine + NADH + H+ (R02395, EC 1.1.1.108)
- Acetyl-CoA + Carnitine <=> CoA + O-Acetylcarnitine (R02396, EC 2.3.1.7)
- 4-Trimethylammoniobutanoate + 2-Oxoglutarate + Oxygen <=> Carnitine + Succinate + CO2 (R02397, EC 1.14.11.1)
- Carnitine <=> 2-Methylcholine + CO2 (R02398, EC 4.1.1.42)

[Pathways]
- Lysine degradation (map00310)
- Metabolic pathways (map01100)
- ABC transporters (map02010)

[Classification]
- Risk category of Japanese OTC drugs > Third-class OTC drugs > Inorganic and organic chemicals > Carnitine

[Cross-references]
- CAS: 406-76-8
- PubChem: 3770
- NIKKAJI: J334.275A
